Curated chemical-gene interactions, Comparative Toxicogenomics Database
Organism: Homo sapiens

The compound results in decreased expression of protein:
- CR1, ITGB2 (PMID 8096833)
- MT-CO2 (PMID 31915244)

The compound results in increased expression of mRNA:
- FOS (PMID 32454074)

The compound results in increased expression of protein:
- FOS (PMID 32454074)

Interactions in context:
- ACLY protein affects the susceptibility to the compound (PMID 31915244)
- ARF1 protein affects the susceptibility to the compound (PMID 31915244)
- ATP5F1B protein affects the susceptibility to the compound (PMID 31915244)
- ATP5PB protein affects the susceptibility to the compound (PMID 31915244)
- ATP5PD protein affects the susceptibility to the compound (PMID 31915244)
- ATP5PO protein affects the susceptibility to the compound (PMID 31915244)
- ATRX protein affects the susceptibility to the compound (PMID 31915244)
- CLPP protein affects the susceptibility to the compound (PMID 31915244)
- CLPX protein affects the susceptibility to the compound (PMID 31915244)
- Ribomunyl inhibits the reaction [the compound results in decreased expression of CR1 protein] (PMID 8096833)
- CS protein affects the susceptibility to the compound (PMID 31915244)
- DAZAP1 protein affects the susceptibility to the compound (PMID 31915244)
- EIF2AK1 protein affects the susceptibility to the compound (PMID 31915244)
- EIF4G1 protein affects the susceptibility to the compound (PMID 31915244)
- FBXO11 protein affects the susceptibility to the compound (PMID 31915244)
- GADD45A protein affects the susceptibility to the compound (PMID 31915244)
- GFM2 protein affects the susceptibility to the compound (PMID 31915244)
- GPI protein results in decreased susceptibility to the compound (PMID 31915244)
- HK2 protein results in decreased susceptibility to the compound (PMID 31915244)
- HNRNPA1 protein affects the susceptibility to the compound (PMID 31915244)
- Ribomunyl inhibits the reaction [the compound results in decreased expression of ITGB2 protein] (PMID 8096833)
- MAP2K3 protein affects the susceptibility to the compound (PMID 31915244)
- MAP3K4 protein results in decreased susceptibility to the compound (PMID 31915244)
- ME2 protein affects the susceptibility to the compound (PMID 31915244)
- MTFMT protein results in decreased susceptibility to the compound (PMID 31915244)
- MTIF2 protein results in decreased susceptibility to the compound (PMID 31915244)
- MTIF3 protein results in decreased susceptibility to the compound (PMID 31915244)
- NDUFB8 protein affects the susceptibility to the compound (PMID 31915244)
- NPM1 protein affects the susceptibility to the compound (PMID 31915244)
- PCM1 protein affects the susceptibility to the compound (PMID 31915244)
- PFKP protein results in decreased susceptibility to the compound (PMID 31915244)
- PPP1R15B protein affects the susceptibility to the compound (PMID 31915244)
- PPP2R2A protein affects the susceptibility to the compound (PMID 31915244)
- PRKDC protein affects the susceptibility to the compound (PMID 31915244)
- RTRAF protein affects the susceptibility to the compound (PMID 31915244)
- SLC16A1 protein affects the susceptibility to the compound (PMID 31915244)
- SMG1 protein affects the susceptibility to the compound (PMID 31915244)
- SMG7 protein affects the susceptibility to the compound (PMID 31915244)
- STRAP protein affects the susceptibility to the compound (PMID 31915244)
- TAF3 protein affects the susceptibility to the compound (PMID 31915244)
- TAF4 protein affects the susceptibility to the compound (PMID 31915244)
- TPX2 protein affects the susceptibility to the compound (PMID 31915244)
- TRIAP1 protein affects the susceptibility to the compound (PMID 31915244)
- UBAP2L protein affects the susceptibility to the compound (PMID 31915244)
- VDAC1 protein affects the susceptibility to the compound (PMID 31915244)
- VDAC2 protein affects the susceptibility to the compound (PMID 31915244)

Effects on cell and tissue processes:
- the compound affects ATP biosynthetic process, in K562 Cells (PMID 31915244)
- [the compound affects ATP biosynthetic process] which affects the abundance of Adenosine Triphosphate, in K562 Cells (PMID 31915244)
- the compound results in decreased cellular metabolic process, in K562 Cells (PMID 31915244)
- the compound results in decreased cellular metabolic process, in Liver, Cell Line (PMID 32454074)
- the compound results in decreased oxidative phosphorylation, in K562 Cells, Mitochondria (PMID 31915244)
- the compound results in decreased oxidative phosphorylation, in Human Umbilical Vein Endothelial Cells, Mitochondria (PMID 31915244)
- [the compound results in decreased oxidative phosphorylation] which results in decreased metabolism of Oxygen, in K562 Cells, Mitochondria (PMID 31915244)
- [the compound results in decreased oxidative phosphorylation] which results in decreased metabolism of Oxygen, in Human Umbilical Vein Endothelial Cells, Mitochondria (PMID 31915244)

Compound: Josamycin (MeSH D015570)
